# Dimethoxane
KEGG compound C19402

[Properties]
  Formula: C8H14O4
  Exact mass: 174.0892
  Mol weight: 174.1944

[Cross-references]
  CAS: 828-00-2
  PubChem: 124490074
  ChEBI: 82450
